Reaction: 2 ATP + 2 H2O + 2 L-Glutamine + Cobyrinate <-> 2 ADP + 2 Phosphate + 2 L-Glutamate + Cob(II)yrinate a,c diamide (SABIO-RK)